Organism: Thermus thermophilus (strain ATCC 27634 / DSM 579 / HB8)

Sub-pathway: riboflavin from 2-hydroxy-3-oxobutyl phosphate and 5-amino-6-(D-ribitylamino)uracil
Step 1 of 2: 6,7-dimethyl-8-ribityllumazine synthase, gene ribH (TTHA0336), UniProt Q5SLF7, EC 2.5.1.78
  (2S)-2-hydroxy-3-oxobutyl phosphate + 5-amino-6-(D-ribitylamino)uracil = 6,7-dimethyl-8-(1-D-ribityl)lumazine + phosphate + 2 H2O + H(+) [RHEA:26152]
  Function: Catalyzes the formation of 6,7-dimethyl-8-ribityllumazine by condensation of 5-amino-6-(D-ribitylamino)uracil with 3,4-dihydroxy-2-butanone 4-phosphate. This is the penultimate step in the biosynthesis of riboflavin.
  Evidence for the pathway: by sequence model

Pathway: riboflavin biosynthesis (cofactor biosynthesis) in Thermus thermophilus (strain ATCC 27634 / DSM 579 / HB8).
